hapalindole G (cpd34005) in ModelSEED biochemistry

formula C21H23ClN2, charge 0, mass 338.879; SMILES [C-]#[N+][C@@H]1[C@@H]2c3c[nH]c4cccc(c34)C(C)(C)[C@H]2C[C@@H](Cl)[C@]1(C)C=C; InChIKey UGBGKUYYYCTXAK-DBKAPMEGSA-N

Synonyms: (6aS,8R,9R,10R,10aS)-8-chloro-10-isocyano-6,6,9-trimethyl-9-vinyl-2,6,6a,7,8,9,10,10a-octahydronaphtho[1,2,3-cd]indole

MetaCyc CPD-20792; ChEBI 141614

Formed in:
- O2 + 2-Oxoglutarate + H+ + Cl- + hapalindole U => H2O + CO2 + Succinate + hapalindole G (rxn41519)
Consumed in:
- DMAPP + hapalindole G <=> PPi + ambiguine A (rxn47434)